Organism: Homo sapiens
Source: MitoCarta3.0 (Rath et al. 2021, PMID:33174596)

Members (1):
- NIT2 (nitrilase family member 2)

Further genes annotated to more specific terms (50):
AIFM2, SOD1, CYB5R3, MPST, GLYAT, MSRB2, TST, AKR1B10, GSTZ1, SELENOO, MGST1, AKR7A2, OXR1, CYB5B, GSTK1, PRDX2, MTARC1, MAOB, PRDX3, PRXL2A, ALDH1B1, PRDX4, TXN2, BPHL, GSR,
NIT1, GPX1, CAT, ALDH7A1, HAGH, ALDH3A2, ACSM5, TXNRD2, CBR3, EPHX2, ALDH2, MSRB3, GPX4, PRDX6, ACSM2A, SOD2, PRDX5, MSRA, ABHD10, ALDH9A1, MTARC2, DHRS2, GLRX2, MAOA, TXNRD1

Mitochondrial pathway: Detoxification
Parent terms: is a Metabolism
Child terms with annotated genes: ROS and glutathione metabolism (27); Xenobiotic metabolism (23); Selenoproteins (5); Amidoxime reducing complex (4)
